Negative feedback regulation of JAK STAT pathway by (JAK degradation signaling) ( JAK-STAT pathway and regulation pathway Diagram )

Organism: Homo sapiens
Source: INOH (Pathway Commons 12) MI0018000

PMID: 15541651

Child pathways:
- JAK degradation signaling ( JAK-STAT pathway and regulation pathway Diagram )

Members (sub-pathways included) (5): JAK1, JAK2, JAK3, SOCS1, TYK2
Drosophila melanogaster genes: hop